Pectin degradation in Bacteroides fragilis (strain YCH46)

Class: Glycan metabolism

Sub-pathway: 2-dehydro-3-deoxy-D-gluconate from pectin
Step 4 of 5: 4-deoxy-L-threo-5-hexosulose-uronate ketol-isomerase, gene kduI (BF0071), UniProt Q650K4, EC 5.3.1.17
  5-dehydro-4-deoxy-D-glucuronate = 3-deoxy-D-glycero-2,5-hexodiulosonate [RHEA:23896]
  Cofactors: Zn(2+)
  Function: Catalyzes the isomerization of 5-dehydro-4-deoxy-D-glucuronate to 3-deoxy-D-glycero-2,5-hexodiulosonate.
  Evidence for the pathway: by sequence model
